Fatty acid biosynthesis in Bordetella pertussis (strain Tohama I / ATCC BAA-589 / NCTC 13251)

Class: Lipid metabolism

Member: Acyl carrier protein, gene acpP (BP2440), UniProt Q7VW32
  Location: Cytoplasm
  Function: Carrier of the growing fatty acid chain in fatty acid biosynthesis.
  Evidence for the pathway: by sequence model
Member: Beta-ketoacyl-[acyl-carrier-protein] synthase III, gene fabH (BP2443), UniProt Q7VW29, EC 2.3.1.180
  malonyl-[ACP] + acetyl-CoA + H(+) = 3-oxobutanoyl-[ACP] + CO2 + CoA [RHEA:12080]
  Location: Cytoplasm
  Evidence for the pathway: by sequence model
